Serine/threonine-protein phosphatase 2B catalytic subunit gamma isoform (gene PPP3CC, UniProt P48454, HMDBP07950, locus 8p21.3); also called CAM-PRP catalytic subunit, Calcineurin, testis-specific catalytic subunit, Calmodulin-dependent calcineurin A subunit gamma isoform

Organism: Homo sapiens
EC: 3.1.3.16
Location: Cytoplasmic
General function: Involved in hydrolase activity
Specific function: Calcium-dependent, calmodulin-stimulated protein phosphatase. This subunit may have a role in the calmodulin activation of calcineurin.
Domains: Metallophos (PF00149)

Reactions:
A phosphoprotein + Water = a protein + Phosphate (experimental data)

Associated metabolites:
Calcium; Phosphate; Water

Pathways:
Alzheimer disease (map05010); Amphetamine addiction (map05031); Amyotrophic lateral sclerosis (map05014); Apoptosis (map04210); Axon guidance (map04360); B cell receptor signaling pathway (map04662); Calcium signaling pathway (map04020); Dopaminergic synapse (map04728); Glutamatergic synapse (map04724); Human T-cell leukemia virus 1 infection (map05166); Long-term potentiation (map04720); MAPK signaling pathway (map04010); Natural killer cell mediated cytotoxicity (map04650); Oocyte meiosis (map04114); Osteoclast differentiation (map04380); T cell receptor signaling pathway (map04660); Tuberculosis (map05152); VEGF signaling pathway (map04370); Wnt signaling pathway (map04310)

Gene Ontology:
Biological process: apoptotic process
Cellular component: cytosol
Function: catalytic activity; hydrolase activity
Molecular function: phosphoprotein phosphatase activity; metal ion binding; hydrolase activity

References:
PMID 15489334, PMID 12477932, PMID 1339277